Transport systems of one family in the Transporter Classification Database (Auxiliary transport proteins).

The protein CURVATURE THYLAKOID 1A, CURT1A, chloroplastic of 174 aas and 2 TMSs, close to each other near the C-terminus.
  Example: CURT1A of Arabidopsis thaliana (Mouse-ear cress)
  Protein: CURT1A (O04616) - Protein CURVATURE THYLAKOID 1A, chloroplastic - Arabidopsis thaliana (Mouse-ear cress) - 2 TMS - Plastid

The protein CURVATURE THYLAKOID 1B, CURT1B, chloroplastic of 174 aas and 2 TMSs, close to each other near the C-terminus.
  Example: CURT1B of Arabidopsis thaliana (Mouse-ear cress)
  Protein: CURT1B (Q8LCA1) - Protein CURVATURE THYLAKOID 1B, chloroplastic - Arabidopsis thaliana (Mouse-ear cress) - 2 TMS - Plastid / Multi-pass membrane protein

The protein CURVATURE THYLAKOID 1C, CURT1C, chloroplastic, of 156 aas and 2 TMSs, close to each other near the C-terminus.
  Example: CURT1C of Arabidopsis thaliana (Mouse-ear cress)
  Protein: CURT1C (Q9M812) - Protein CURVATURE THYLAKOID 1C, chloroplastic - Arabidopsis thaliana (Mouse-ear cress) - 2 TMS - Plastid / Multi-pass membrane protein

The protein CURVATURE THYLAKOID 1D, CURT1D, chloroplastic of 193 aas and 2 TMSs, close to each other near the C-terminus.
  Example: CURT1D of Arabidopsis thaliana (Mouse-ear cress)
  Protein: CURT1D (Q8LDD3) - Protein CURVATURE THYLAKOID 1D, chloroplastic - Arabidopsis thaliana (Mouse-ear cress) - 2 TMS - Plastid / Multi-pass membrane protein

Uncharacterized protein of 209 aas and 2 TMSs.
  Example: UP of Synechococcus sp.
  Protein: WP_082825104.1 - hypothetical protein - Synechococcus sp. MIT S9508 - 2 TMS

Uncharacterized protein of 181 aas and 2 closely spaced TMSs.
  Example: UP of Dunaliella salina
  Protein: KAF5827728.1 - hypothetical protein DUNSADRAFT_161 - Dunaliella salina - 2 TMS

This is The Curt Protein (CurtP) Family (TC 8.A.155).